# Deleted entry
EC 3.4.99.39
Class: Hydrolases > Acting on peptide bonds (peptidases) > Endopeptidases of unknown catalytic mechanism (sub-subclass is currently empty)

## Comment
- Deleted entry: pseudomurein endopeptidase

## History
- EC 3.4.99.39 created 1989, deleted 1992
